Pathway figure: B cell receptor signaling pathway showing the annotated and non-annotated proteins
Paper: Characterization of the rainbow trout spleen transcriptome and identification of immune-related genes. Ali Ali, et al. Front Genet. 2014;5:348. PMC4196580, F7
Possible Homo sapiens genes, matched automatically to the figure's text: CD22, CD72, SYK, BCR, LYN, BLNK, GC, BCL10, CD19

Caption: B cell receptor signaling pathway showing the annotated and non-annotated proteins. Proteins appearing in our transcriptome are represented in green color and absent proteins in white color.
